Relations of Homo sapiens STX17 in PhosphoSitePlus, through Pathway Commons

STX17 has its phosphorylation controlled by ABL1 [PMID 23006999]; TBK1 [PMID 30827897]; ULK1 [PMID 19413330, 19664994, 23186163, 23312004, 23749302, 24670416 and 2 more]; ULK2 [PMID 19413330, 19664994, 23186163, 23312004, 23749302, 24670416 and 2 more].